CHEBI:166824+CHEBI:53000+HLA-DMB+HLA-DQA2
Organism: Homo sapiens
Identifier: complex of CHEBI:166824_CHEBI:53000_P01906_P28068

Regulation collected from pathway and interaction resources:
LAG3 (Lymphocyte activation gene 3 protein) inhibits CHEBI:166824+CHEBI:53000+HLA-DMB+HLA-DQA2 [SIGNOR; PMID 35413245]